MNXR182882: 3-methyl-2-oxobutanoate:[dihydrolipoyllysine-residue (2-methylpropanoyl)transferase] lipoyllysine 2-oxidoreductase (decarboxylating, acceptor-2-methylpropanoylating)

Reaction: CO2 (MNXM13) + [Dihydrolipoyllysine-residue (2-methylpropanoyl)transferase] S-(2-methylpropanoyl)dihydrolipoyllysine (MNXM737323) = 3-methyl-2-oxobutanoate (MNXM732866) + Enzyme N6-(lipoyl)lysine (MNXM741255)
Not balanced or not checked.

The same reaction in each source database:
- ModelSEED rxn39308 (3-methyl-2-oxobutanoate:[dihydrolipoyllysine-residue (2-methylpropanoyl)transferase] lipoyllysine 2-oxidoreductase (decarboxylating, acceptor-2-methylpropanoylating)): H+ + 3-Methyl-2-oxobutanoate + Enzyme N6-(lipoyl)lysine = CO2 + [Dihydrolipoyllysine-residue (2-methylpropanoyl)transferase] S-(2-methylpropanoyl)dihydrolipoyllysine
